Caption: Pathway interaction networks for differentially and concordantly expressed genes (DCEG) and top-ranked candidates between schizophrenia and bipolar disorder. A. Interaction network constructed from the pathways significantly enriched with DCEGs from the discovery sample. Node size and edge width are proportional to pathway enrichment significance level and pathway interaction significance level, respectively. Fc gamma receptor mediated phagocytosis, regulation of actin cytoskeleton, and axon guidance pathways had the strongest mutual interactions, and the triangle formed by these three pathways were highlighted by solid, red edges. B. Interaction network constructed from the top-ranked DCEG candidates from the replication sample. The legends were the same as in A. The interactions between the regulation of actin cytoskeleton, axon guidance, Fc gamma R-mediated phagocytosis and pancreatic cancer were replicated between the discovery and replication samples.
Paper: Transcriptome Sequencing and Genome-wide Association Analyses Reveal Lysosomal Function and Actin Cytoskeleton Remodeling in Schizophrenia and Bipolar Disorder. Zhongming Zhao, et al. Mol Psychiatry. 2015 May;20(5):563-572. PMC4326626, F2
Pathway figure: Pathway interaction networks for differentially and concordantly expressed genes (DCEG) and top-ranked candidates between schizophrenia and bipolar disorder
